NOTUM: pathway-derived functional interactions
Reactome functional interaction network. Organism: Homo sapiens.

NOTUM acts on [catalysis] GPC5, SHH.
NOTUM acts on and is acted on by [activation, catalysis, same complex, shared input] FAM20C.
NOTUM is acted on by [activation] FAM20A.
NOTUM is acted on by [expression control] EGR1, FOSL2, MYC, TCF7L2.